(R)-pantothenate biosynthesis in Helicobacter pylori (strain HPAG1)

Class: Cofactor biosynthesis

Sub-pathway: (R)-pantoate from 3-methyl-2-oxobutanoate
Step 1 of 2: 3-methyl-2-oxobutanoate hydroxymethyltransferase, gene panB (HPAG1_0389), UniProt Q1CUB6, EC 2.1.2.11
  (6R)-5,10-methylene-5,6,7,8-tetrahydrofolate + 3-methyl-2-oxobutanoate + H2O = 2-dehydropantoate + (6S)-5,6,7,8-tetrahydrofolate [RHEA:11824]
  Cofactors: Mg(2+)
  Location: Cytoplasm
  Evidence for the pathway: by sequence model

Sub-pathway: beta-alanine from L-aspartate
Step 1 of 1: Aspartate 1-decarboxylase, gene panD (HPAG1_0032), UniProt Q1CVC3, EC 4.1.1.11
  L-aspartate + H(+) = beta-alanine + CO2 [RHEA:19497]
  Cofactors: pyruvate
  Location: Cytoplasm
  Function: Catalyzes the pyruvoyl-dependent decarboxylation of aspartate to produce beta-alanine.
  Evidence for the pathway: by sequence model

Sub-pathway: (R)-pantothenate from (R)-pantoate and beta-alanine
Step 1 of 1: Pantothenate synthetase, gene panC (HPAG1_0006), UniProt Q1CVE9, EC 6.3.2.1
  (R)-pantoate + beta-alanine + ATP = (R)-pantothenate + AMP + diphosphate + H(+) [RHEA:10912]
  Location: Cytoplasm
  Evidence for the pathway: by sequence model
